# KCNJ15
Organism: Homo sapiens
Protein name: ATP-sensitive inward rectifier potassium channel 15

Ligands in cell-cell communication lists:
- IL16 (Pro-interleukin-16): listed by Baccin 2019 (via LIANA), CellTalkDB, Cellinker (via LIANA), EMBRACE (via LIANA), LIANA consensus, LRdb, NicheNet v1, NicheNet v2, OmniPath ligrecextra, Ramilowski 2015, connectomeDB2020, iTALK; secreted ligand; literature supported; predicted; cytokine; PMID 26198319, 32196115, 10479680, 16189514
- Adenosine triphosphate: listed by MetaLinksDB; metabolite activation; score 725
- CE(18:1(11Z)): listed by MetaLinksDB; metabolite inhibition; score 726
- Ethanol: listed by MetaLinksDB; metabolite activation; score 688